N-acetylneuraminate degradation in Staphylococcus aureus (strain MW2)

Class: Amino-sugar metabolism

Sub-pathway: D-fructose 6-phosphate from N-acetylneuraminate
Step 1 of 5: N-acetylneuraminate lyase, gene nanA (MW0292), UniProt Q8NYC7, EC 4.1.3.3
  aceneuramate = aldehydo-N-acetyl-D-mannosamine + pyruvate [RHEA:23296]
  Location: Cytoplasm
  Evidence for the pathway: by sequence model
Step 3 of 5: N-acetylmannosamine-6-phosphate 2-epimerase, gene nanE (MW0295), UniProt Q8NYC4, EC 5.1.3.9
  an N-acyl-D-mannosamine 6-phosphate => an N-acyl-D-glucosamine 6-phosphate [RHEA:23932]
  aldehydo-N-acetyl-D-mannosamine 6-phosphate => N-acetyl-D-glucosamine 6-phosphate [RHEA:25257]
  Function: Epimerase involved in the degradation of sialic acid. Converts N-acetylmannosamine-6-phosphate (ManNAc-6-P) to N-acetylglucosamine-6-phosphate (GlcNAc-6-P).
  Evidence for the pathway: by sequence model
Step 5 of 5: Glucosamine-6-phosphate deaminase, gene nagB (MW0524), UniProt P65513, EC 3.5.99.6
  alpha-D-glucosamine 6-phosphate + H2O = beta-D-fructose 6-phosphate + NH4(+) [RHEA:12172]
  Evidence for the pathway: by sequence model
